Mitogen-activated protein kinase 1 (gene MAPK1, UniProt P46196, BMDBP01191)

Organism: Bos taurus
Type: enzyme
EC: 2.7.11.24
General function: Involved in ATP binding
Specific function: Serine/threonine kinase which acts as an essential component of the MAP kinase signal transduction pathway. MAPK1/ERK2 and MAPK3/ERK1 are the 2 MAPKs which play an important role in the MAPK/ERK cascade. They participate also in a signaling cascade initiated by activated KIT and KITLG/SCF. Depending on the cellular context, the MAPK/ERK cascade mediates diverse biological functions such as cell growth, adhesion, survival and differentiation through the regulation of transcription, translation, cytoskeletal rearrangements. The MAPK/ERK cascade plays also a role in initiation and regulation of meiosis, mitosis, and postmitotic functions in differentiated cells by phosphorylating a number of transcription factors. About 160 substrates have already been discovered for ERKs. Many of these substrates are localized in the nucleus, and seem to participate in the regulation of transcription upon stimulation. However, other substrates are found in the cytosol as well as in other cellular organelles, and those are responsible for processes such as translation, mitosis and apoptosis. Moreover, the MAPK/ERK cascade is also involved in the regulation of the endosomal dynamics, including lysosome processing and endosome cycling through the perinuclear recycling compartment (PNRC); as well as in the fragmentation of the Golgi apparatus during mitosis. The substrates include transcription factors (such as ATF2, BCL6, ELK1, ERF, FOS, HSF4 or SPZ1), cytoskeletal elements (such as CANX, CTTN, GJA1, MAP2, MAPT, PXN, SORBS3 or STMN1), regulators of apoptosis (such as BAD, BTG2, CASP9, DAPK1, IER3, MCL1 or PPARG), regulators of translation (such as EIF4EBP1) and a variety of other signaling-related molecules (like ARHGEF2, DCC, FRS2 or GRB10). Protein kinases (such as RAF1, RPS6KA1/RSK1, RPS6KA3/RSK2, RPS6KA2/RSK3, RPS6KA6/RSK4, SYK, MKNK1/MNK1, MKNK2/MNK2, RPS6KA5/MSK1, RPS6KA4/MSK2, MAPKAPK3 or MAPKAPK5) and phosphatases (such as DUSP1, DUSP4, DUSP6 or DUSP16) are other substrates which enable the propagation the MAPK/ERK signal to additional cytosolic and nuclear targets, thereby extending the specificity of the cascade. May play a role in the spindle assembly checkpoint (By similarity). Phosphorylates PML and promotes its interaction with PIN1, leading to PML degradation. Phosphorylates CDK2AP2.; FUNCTION: Acts as a transcriptional repressor. Binds to a [GC]AAA[GC] consensus sequence. Repress the expression of interferon gamma-induced genes. Seems to bind to the promoter of CCL5, DMP1, IFIH1, IFITM1, IRF7, IRF9, LAMP3, OAS1, OAS2, OAS3 and STAT1. Transcriptional activity is independent of kinase activity.

Reactions
ETS domain-containing protein Elk-1 => ETS domain-containing protein Elk-1 + Hydrogen phosphate

Associated metabolites
Magnesium; ADP